Disease: Pyridoxine-dependent epilepsy
KEGG disease H01247
Category: Nervous system disease

Pyridoxine-dependent epilepsy (PDE) is an autosomal recessive epileptic encephalopathy characterized by a therapeutic response to pharmacological dosages of pyridoxine hydrochloride (vitamin B6) and resistance to conventional antiepileptic treatment. Antiquitin (ATQ) deficiency is the main cause of PDE. Antiquitin is encoded by ALDH7A1 gene, and functions in the lysine degradation pathway. Its deficiency results in accumulation of alpha-aminoadipic semialdehyde (AASA), piperideine-6-carboxylate (P6C) and pipecolic acid, which serve as diagnostic markers in urine, plasma, and CSF.

## Genes
* ALDH7A1 (aldehyde dehydrogenase 7 family member A1)

## Pathways
* Lysine degradation (hsa00310)

## Networks
* Lysine degradation (nt06036)

## Parent group
* Early-onset epilepsy

## Classification
* Human diseases in ICD-11 classification > 08 Diseases of the nervous system > Epilepsy or seizures > 8A61  Genetic or presumed genetic syndromes primarily expressed as epilepsy
* Pathway-based classification of diseases > Amino acid metabolism > nt06036  Lysine degradation

## Cross-references
* ICD-11: 8A61.0Y
* MeSH: C536254
* OMIM: 266100

## References
* Mills PB et al. Mutations in antiquitin in individuals with pyridoxine-dependent seizures. Nat Med 12:307-9 (2006) doi:10.1038/nm1366
* Stockler S et al. Pyridoxine dependent epilepsy and antiquitin deficiency: clinical and molecular characteristics and recommendations for diagnosis, treatment and follow-up. Mol Genet Metab 104:48-60 (2011) doi:10.1016/j.ymgme.2011.05.014
